FOXG1: innate immunity interactions
Curated in InnateDB. Organism: Homo sapiens.

- FOXG1 interacts with EP300 (physical association; FOXG1 dna). chromatin immunoprecipitation assays, T cell, T-lymphocyte cell line, PMID 15286281